Curated chemical-gene interactions, Comparative Toxicogenomics Database
Organism: Homo sapiens

The compound results in increased cleavage of protein:
- SPTAN1 (PMID 21516125)

The compound results in increased degradation of protein modified form:
- TP73 (PMID 21516125)

Interactions in context:
- the compound inhibits the reaction [Demecolcine results in increased activity of CASP3 protein] (PMID 12530016)
- the compound inhibits the reaction [F2RL1 protein results in increased transport of Chlorides] (PMID 11804840)

Effects on cell and tissue processes:
- ALB protein inhibits the reaction [the compound results in increased apoptotic process], in Neurons, Cell Line, Tumor (PMID 16153637)
- the compound results in increased apoptotic process, in Neurons, Cell Line, Tumor (PMID 16153637)
- [the compound co-treated with Oxygen deficiency] results in increased calcium ion import, in Pulmonary Artery, Myocytes, Smooth Muscle, Cell Line (PMID 30831131)
- fasudil inhibits the reaction [[the compound co-treated with Oxygen deficiency] results in increased calcium ion import], in Pulmonary Artery, Myocytes, Smooth Muscle, Cell Line (PMID 30831131)
- HIF1A protein affects the reaction [[the compound co-treated with Oxygen deficiency] results in increased calcium ion import], in Pulmonary Artery, Myocytes, Smooth Muscle, Cell Line (PMID 30831131)
- RHOA protein affects the reaction [[the compound co-treated with Oxygen deficiency] results in increased calcium ion import], in Pulmonary Artery, Myocytes, Smooth Muscle, Cell Line (PMID 30831131)
- ROCK2 protein affects the reaction [[the compound co-treated with Oxygen deficiency] results in increased calcium ion import], in Pulmonary Artery, Myocytes, Smooth Muscle, Cell Line (PMID 30831131)
- Y 27632 inhibits the reaction [[the compound co-treated with Oxygen deficiency] results in increased calcium ion import], in Pulmonary Artery, Myocytes, Smooth Muscle, Cell Line (PMID 30831131)
- ALB protein inhibits the reaction [the compound results in decreased regulation of mitochondrial membrane potential], in Neurons, Cell Line, Tumor (PMID 16153637)
- the compound results in decreased regulation of mitochondrial membrane potential, in Neurons, Cell Line, Tumor (PMID 16153637)

Compound: cyclopiazonic acid (MeSH C000543)
